RPS14B (SGD:S000003727)
Organism: Saccharomyces cerevisiae S288C
Type: Gene Ontology causal activity model

Annotated activities:
- RPS14B acts in ribosomal small subunit assembly [mutant phenotype: PMID 2277060]
- RPS14B acts in maturation of SSU-rRNA from tricistronic rRNA transcript (SSU-rRNA, 5.8S rRNA, LSU-rRNA) [genetic interaction: PMID 16246728]
- RPS14B acts in cytoplasmic translation [author statement without traceable support: PMID 9559554]
- RPS14B has small ribosomal subunit rRNA binding [direct assay: PMID 9858605]
- RPS14B has structural constituent of ribosome [author statement without traceable support: PMID 9559554]
Other statements:
- RPS14B (part of cytosolic small ribosomal subunit) [author statement without traceable support: PMID 9559554]
- RPS14B (part of small-subunit processome) [direct assay: PMID 15590835]
- maturation of SSU-rRNA from tricistronic rRNA transcript (SSU-rRNA, 5.8S rRNA, LSU-rRNA)